Organism: Homo sapiens
EC: 5.1.3.3

Function:
Mutarotase converts alpha-aldose to the beta-anomer. It is active on D-glucose, L-arabinose, D-xylose, D-galactose, maltose and lactose (By similarity).

Reactions catalysed:
α-D-Glucose <=> β-D-Glucose

Enzyme or complex: Aldose 1-epimerase (GALM, UniProt Q96C23)